A compound

## Properties
* Formula: C5H10O7PR

## Reactions
* ATP + this compound <=> ADP + NDP (R00334, EC 2.7.4.4)

This compound is Nucleoside phosphate.
KEGG compound C01329
Also called: Nucleoside monophosphate; NMP

## Comment
* Generic compound in reaction hierarchy
* R = base

## Cross-references
* PubChem: 4540
* ChEBI: 17188 25608
